solanid-4-en-3-one (cpd46705) in ModelSEED biochemistry

formula C27H42NO, charge 1, mass 396.635; SMILES C[C@H]1CC[C@@H]2[C@@H](C)[C@H]3[C@H](C[C@H]4[C@@H]5CC=C6CC(=O)CC[C@]6(C)[C@H]5CC[C@]34C)[NH+]2C1; InChIKey FLUORFHLXKUFLF-OGMJMOSOSA-O

MetaCyc CPD-22278

Formed in:
- NAD + Solanidine <=> NADH + H+ + solanid-4-en-3-one (rxn58137)
Consumed in:
- NADH + H+ + solanid-4-en-3-one <=> NAD + solanid-3-one (rxn60370)